SynGO synapse annotation of Lrrc4c
GO-CAM causal activity model. Organism: Mus musculus.
Rationale: Immunoparticles for LRRC4C were mostly detected postsynaptically in the vicinity of the postsynaptic density of dendritic spines in SLM. 2/1/2018 Pim - LRRC4C is referred to as NGL1 in this paper. - Literal: "Immunoparticles for NGL1 and NGL2 were mostly detected postsynaptically in the vicinity of the postsynaptic density of dendritic spines in SLM and SR, respectively." Note: 'SLM' means 'stratum lacunosum moleculare' - Based on the known transmembrane topology of the protein, the "integral component of ... membrane" term was chosen.. Experimental description: Materials and Methods Electron microscopy For post-embedding iEM, adult mice were deeply anesthetized.
Gene products: Lrrc4c

Annotated activities:
1. activity of Lrrc4c [PMID 25411505]
   occurs in: postsynaptic density membrane (part of hippocampal formation) [PMID 25411505]
2. activity of Lrrc4c [PMID 25411505]
   occurs in: postsynaptic density membrane (part of Schaffer collateral - CA1 synapse) [PMID 25411505]